Increase, Cell Proliferation (Epithelial Cells) leads to Increased, Ductal Hyperplasia
Key event relationship 1247, AOP-Wiki
Upstream event: Increase, Cell Proliferation (Epithelial Cells)
Downstream event: Increased, Ductal Hyperplasia

Part of:
- Estrogen receptor activation leading to breast cancer (AOP 200)
- Increased DNA damage leading to increased risk of breast cancer (AOP 293)
- Increased reactive oxygen and nitrogen species (RONS) leading to increased risk of breast cancer (AOP 294)